benzo(a)fluorene
Rattus norvegicus, Comparative Toxicogenomics Database, MeSH C041511

Benzo(a)fluorene binds to protein:
- Ahr (PMID 3024361)
